Pathway figure: PERK promotes immunosuppressive M2 macrophage phenotype by metabolic reprogramming and epigenetic modifications through the PERK-ATF4-PSAT1 axis
Paper: PERK promotes immunosuppressive M2 macrophage phenotype by metabolic reprogramming and epigenetic modifications through the PERK-ATF4-PSAT1 axis. Uday P. Pratap, et al. Immunometabolism (Cobham). 2022 Jul;4(3):e00007-e00007. PMC9359065, F1
Possible Homo sapiens genes, matched automatically to the figure's text: IL4, ATF4, PSAT1, PHGDH, MICE
Possible Mus musculus genes, matched automatically to the figure's text: Il4, Atf4, Psat1, Phgdh

Caption: A schematic presentation of critical role of PERK in metabolic reprogramming of macrophages via epigenetic changes. (A) IL-4 stimulation to WT macrophages results in activation of immunosuppressive M2 macrophage via SBP. (B) IL-4 stimulation to PERKcKO macrophages or PSAT1cKO macrophages results in alteration in SBP, which is responsible to drive the immunosuppressive epigenetic modifications in M2 macrophages. (C) Treatment of mice with GSK2656157 (PERK inhibitor) or NCT-503 (PHGDH inhibitor) reduce tumor burden as a monotherapy and combination therapy of AntiPD1 + GSK2656157 potentiate the antitumor response. PERK: protein kinase RNA-like ER kinase; SBP: serine biosynthesis pathway.
